MNXR187654: reaction in the MetaNetX namespace

Reaction: stellata-2,6,19-triene + Reduced flavin + O2 = stellatic alcohol + Flavin + H2O
Not balanced or not checked.

The same reaction in each source database:
- ModelSEED rxn47817: O2 + Reduced flavin + stellata-2,6,19-triene = H2O + H+ + Flavin + stellatic alcohol
